hemigossypol-6-methyl ether (cpd25720) in ModelSEED biochemistry

formula C16H18O4, charge 0, mass 274.0; SMILES COc1c(O)c(C=O)c2c(O)cc(C)cc2c1C(C)C; InChIKey XOXRFBVTHNRDNY-UHFFFAOYSA-N

MetaCyc CPD-9529

Formed in:
- H2O + O2 + desoxyhemigossypol-6-methyl ether <=> H2O2 + hemigossypol-6-methyl ether (rxn25329)
Consumed in:
- 2 hemigossypol-6-methyl ether => 2 H+ + gossypol-6,6'-dimethyl ether (rxn25330)
- hemigossypol-6-methyl ether => hemigossypolone-6-methyl ether (rxn25425)
- Acceptor + 2 hemigossypol-6-methyl ether <=> gossypol-6,6'-dimethyl ether + Donor-H2 (rxn44888)
- O2 + 4 hemigossypol-6-methyl ether => 2 H2O + 2 gossypol-6,6'-dimethyl ether (rxn59588)